MNXR197512: reaction in the MetaNetX namespace

Reaction: acetyl-CoA (MNXM1104266) + dithioholothin (MNXM163358) = dithioholomycin (MNXM1368590) + H(+) (MNXM1) + CoA (MNXM727276)
Mass and charge balanced.
Compounds:
- acetyl-CoA (MNXM1104266; chebi:57288), C23H34N7O17P3S, charge -4, SMILES CC(=O)SCCNC(=O)CCNC(=O)[C@H](O)C(C)(C)COP(=O)([O-])OP(=O)([O-])OC[C@H]1O[C@@H](N2C=NC3=C2N=CN=C3N)[C@H](O)[C@@H]1OP(=O)([O-])[O-]
- dithioholothin (MNXM163358; metacycM:CPD-18198), C5H6N2OS2, charge 0, SMILES NC1=C(S)/C(=C\S)NC1=O
- dithioholomycin (MNXM1368590; seedM:cpd34738), C7H7N2O2S2, charge -1, SMILES CC(=O)NC1=C([S-])C(C=S)NC1=O
- H(+) (MNXM1; mnx:PROTON), H, charge 1, SMILES [H+]
- CoA (MNXM727276; chebi:57287), C21H32N7O16P3S, charge -4, SMILES CC(C)(COP(=O)([O-])OP(=O)([O-])OC[C@H]1O[C@@H](N2C=NC3=C2N=CN=C3N)[C@H](O)[C@@H]1OP(=O)([O-])[O-])[C@@H](O)C(=O)NCCC(=O)NCCS

The same reaction in each source database:
- ModelSEED rxn43881: Acetyl-CoA + dithioholothin = CoA + dithioholomycin
